Bile acids initiating colorectal cancer development
Role of bile acids in colon carcinogenesis. Thi Thinh Nguyen, et al. World J Clin Cases. 2018 Nov 6;6(13):577-588. PMC6232560, Figure 2

Mechanisms of bile acids initiating colorectal cancer development. (1) High concentrations of bile acids (BAs) could cause a focal destruction of intestinal epithelium, subsequently stimulate repair mechanisms involving inflammatory reactions and hyper-proliferation of undifferentiated cells. These processes could cause a cell transition into a precancerous state and are considered as an early priming step in colorectal tumorigenesis; (2) BAs strongly induce reactive oxygenic species and reactive nitrogen species production via its stimulatory effect on nicotinamide adenine dinucleotide phosphate oxidase and phospholipase A2, and mitochondrial damage. These reactive species cause damage on DNA, and disrupt the base excision repair pathways; (3) After chronic exposure to BAs at physiological concentration, colon epithelial cells become resistant to apoptosis. This is because BAs induce the degradation of tumor suppressor p53, and up-regulate the expression of X-linked inhibitor of apoptosis protein protein. The cells with genomic errors coupled with apoptosis resistance ability rapidly get much further mutation and ultimately become cancer cells; (4) BAs induce colonic epithelial cells becoming CSCs through muscarinic cholinergic receptor receptor and Wnt/β-catenin signaling. This pathway leads to nuclear translocation of β-catenin to form a complex with T cell factor/lymphoid enhancer factor family transcription factors that acts as a co-activator to express c-Myc, a gene regulating cell stemness. NADPH oxidase: Nicotinamide adenine dinucleotide phosphate oxidase; MR3: Muscarinic cholinergic receptor 3; ROS: Reactive oxygenic species; RNS: Reactive nitrogen species; XIAP: X-linked inhibitor of apoptosis protein; TCF/LEF: T cell factor/lymphoid enhancer factor.

Automatic matches of the figure's words to Mus musculus gene names (unchecked): Xiap, Ctnnb1, Myc
